Causal activity model. Organism: Mus musculus.

1. transporter activity, enabled by protein [curator inference: PMID 6264249]
   output: pregnenolone
   part of: C21-steroid hormone biosynthetic process
   is causally upstream of, positive effect (+) step 2 (Cyp17a1 steroid 17-alpha-monooxygenase activity)

2. steroid 17-alpha-monooxygenase activity, enabled by Cyp17a1 [direct assay: PMID 15169901]
   hydron + dioxygen + pregnenolone + NADPH(4-) => water + 17alpha-hydroxypregnenolone + NADP(3-)
   occurs in: endoplasmic reticulum membrane [PMID 15169901]
   part of: cortisol biosynthetic process (primary output cortisol) [PMID 17505056]
   provides input for step 3 (Hsd3b1 3-beta-hydroxy-Delta5-steroid dehydrogenase (NAD+) activity)

3. 3-beta-hydroxy-Delta5-steroid dehydrogenase (NAD+) activity, enabled by Hsd3b1 [sequence orthology: PMID 22654799]
   17alpha-hydroxypregnenolone + NAD(1-) => hydron + NADH(2-) + 17alpha-hydroxypregn-5-ene-3,20-dione
   occurs in: endoplasmic reticulum membrane [PMID 22654799]
   part of: cortisol biosynthetic process (primary output cortisol) [PMID 22654799]
   provides input for step 4 (Hsd3b1 steroid Delta-isomerase activity)

4. steroid Delta-isomerase activity, enabled by Hsd3b1 [sequence orthology: PMID 22654799]
   17alpha-hydroxypregn-5-ene-3,20-dione => 17alpha-hydroxyprogesterone
   occurs in: endoplasmic reticulum membrane [PMID 22654799]
   part of: cortisol biosynthetic process (primary output cortisol) [PMID 22654799]
   provides input for step 5 (Cyp21a1 17-hydroxyprogesterone 21-hydroxylase activity)

5. 17-hydroxyprogesterone 21-hydroxylase activity, enabled by Cyp21a1 [direct assay, genetic interaction: PMID 10602386, PMID 10671188, PMID 7925109]
   hydron + dioxygen + 17alpha-hydroxyprogesterone + NADPH(4-) => water + 11-deoxycortisol + NADP(3-)
   occurs in: endoplasmic reticulum membrane [PMID 10671188]
   part of: cortisol biosynthetic process (primary output cortisol) [PMID 10602386, PMID 7925109]
   is causally upstream of step 6 (transporter activity)

6. transporter activity
   ends in: cytosol
   part of: cortisol biosynthetic process (primary output cortisol)
   primary input: 11-deoxycortisol
   starts from: mitochondrial matrix
   is causally upstream of step 7 (Cyp11b1 steroid 11-beta-monooxygenase activity)

7. steroid 11-beta-monooxygenase activity, enabled by Cyp11b1 [direct assay: PMID 10671188]
   hydron + dioxygen + NADPH + 11-deoxycortisol => water + cortisol + NADP(+) + cortisol
   occurs in: mitochondrial inner membrane [PMID 10671188]
   part of: cortisol biosynthetic process (primary output cortisol) [PMID 10671188]
   is causally upstream of step 8 (transporter activity)

8. transporter activity
   ends in: cytosol
   output: cortisol
   part of: cortisol biosynthetic process (primary output cortisol)
   primary input: cortisol
   starts from: mitochondrial matrix

Gene products: Cyp11b1, Cyp17a1, Cyp21a1, Hsd3b1

Model: Cortisol biosynthetic process 1 (Mouse)
This pathway is considered a minor pathway in mice because the Cyp17a1 gene is not expressed in adult adrenal glands. It is thought that cortisol is not the major glucocorticoid that acts in mice.